Possible Homo sapiens genes, matched automatically to the figure's text: DPP4, FGFR1, SMAD3, TGFBR1

Caption: Micro ribonucleic acid (miRNA) cross‐talk between miR 29 and miR let‐7 in the anti‐endothelial mesenchymal transition action of N‐acetyl‐seryl‐aspartyl‐lysyl‐proline (AcSDKP). AcSDKP increases the levels of fibroblast growth factor receptor 1 (FGFR1) and, subsequently, miR let‐7s are induced. MiR let‐7 suppressed transforming growth factor β receptor (TGFβR1) and downstream Smad3 signaling, the major miR 29 inhibitory pathway. Therefore, the cells treated with AcSDKP also show induction of miR 29. miR 29 suppressed profibrotic and inflammatory cytokines and proteins, such as interferon‐γ, dipeptidyl peptidase‐4(DPP‐4) and so on. Interferon‐γ is known to suppress FGFR1. Interestingly, DPP‐4 inhibitor‐mediated suppression of DPP‐4 subsequently induced miR 29, and such DPP‐4 inhibitor‐activated miR 29 induced FGFR1‐dependent miR let‐7, as vice versa.[Correction added on 1 April 2020, after first online publication: The figure has been amended to match the original.]
Paper: N‐acetyl‐seryl‐aspartyl‐lysyl‐proline is a valuable endogenous antifibrotic peptide for kidney fibrosis in diabetes: An update and translational aspects. Keizo Kanasaki. J Diabetes Investig. 2020 May;11(3):516-526. PMC7232267, F5
Pathway figure: Micro ribonucleic acid (miRNA) cross‐talk between miR 29 and miR let‐7 in the anti‐endothelial mesenchymal transition action of N‐acetyl‐seryl‐aspartyl‐lysyl‐proline (AcSDKP)
